EC 2.1.1.4: acetylserotonin O-methyltransferase (BRENDA) (part 1 of 2)
Reaction: S-adenosyl-L-methionine + N-acetylserotonin = S-adenosyl-L-homocysteine + Melatonin
Class: Transferases > Transferring one-carbon groups > Methyltransferases
Synonyms: acetylserotonin methyltransferase, ASMT, ASMT1, HIOMT, hydroxindole-O-methyltransferase, hydroxyindole methyltransferase, hydroxyindole O-methyltransferase, hydroxyindole-O-methyl transferase, hydroxyindole-O-methyltransferase, methyltransferase, acetylserotonin, N-acetylserotonin methyltransferase, N-acetylserotonin methyltransferase1, N-acetylserotonin O-methyltransferase
BRENDA pathways: serotonin metabolism
KEGG pathways: Biosynthesis of secondary metabolites; Tryptophan metabolism
MetaCyc pathways: serotonin and melatonin biosynthesis

Protein:
- Bos taurus, Felis catus, Frog, Gallus gallus, Rattus norvegicus, Ovis aries, Homo sapiens, Coturnix japonica, Carassius auratus, Oryza sativa [Axelrod 1961, Suzuki 1978, Kuwano 1984, Sugden 1987a, Sugden 1987b, Morton 1987, Sugden 1986, Nakane 1983, Kuwano 1978, Nir 1976, Karahasanoglu 1972, Ribelayga 1999, Itoh 1997, Ishio 1999, Pozo 2004, Olszanska 2007, Sanchez-Hidalgo 2009, Bernard 2008, Konturek 2008, Zmijewski 2009, Velarde 2010, Shimozuma 2011, Byeon 2014a, Byeon 2016b]
- Chinook salmon; Oncorhynchus tshawytscha [Birks 1981]
- Wistar; Rattus norvegicus, Rattus norvegicus Wistar [Lewy 2003]
- Y79 retinoblastoma cells; Homo sapiens [Bernard 1996]
- black rhinoceros; Diceros bicornis [Morton 1990]
- cv. Dongjin, gene osASMT; Oryza sativa [Park 2013]
- monkey; Macaca mulatta [Axelrod 1961]
- muskox; Ovibos moschatus [Tedesco 1994]
- rainbow trout; Oncorhynchus mykiss [Benyassi 2001]
- the ASMT gene is spliced in an alternative way to form at least three possible isoforms; Homo sapiens [Azam 2013]
- tissues and Y79 retinoblastoma cells; Homo sapiens [Bernard 1995]
- Asmt (B3GSH5); Rattus norvegicus [Coelho 2019]
- Asmt (D3KU66); Mus musculus [BRENDA reference 756897]
- ASMT (P46597); Homo sapiens [Fukuda 2010, Wang 2015]
- ASMT (Q9T003) (gene At4g35160 or AtASMT; gene AtASMT); Arabidopsis thaliana, Arabidopsis thaliana Col-0 [Byeon 2014b, Byeon 2015b]
- ASMT1 (Q6EPG8); Oryza sativa Japonica Group [Zhao 2021]
- COMT (Q6ZD89) (cf. EC 2.1.1.42); Oryza sativa, Oryza sativa Japonica Group [Byeon 2015a, Byeon 2016a, Lee 2018]
- COMT (Q6ZD89) (cf. EC 2.1.1.42, 2.1.1.68); Oryza sativa Japonica Group [Huangfu 2022]
- OMT1 (Q9FK25) (cf. EC 2.1.1.68, EC 2.1.1.42); Arabidopsis thaliana [Zhao 2021]

Reaction and mechanism:
- S-adenosyl-L-methionine + N-acetylserotonin = S-adenosyl-L-homocysteine + melatonin (addition of S-adenosyl-L-methionine occuring first followed by N-acetylserotonin); Gallus gallus, Rattus norvegicus, Bos taurus, Ovis aries, Ovibos moschatus [Sugden 1987b, Tedesco 1994]
- S-adenosyl-L-methionine + N-acetylserotonin = S-adenosyl-L-homocysteine + melatonin (modeling of the catalytic mechanism); Homo sapiens [Wang 2015]
- S-adenosyl-L-methionine + N-acetylserotonin = S-adenosyl-L-homocysteine + melatonin (reaction sequence is ordered bi-bi type); Gallus gallus, Rattus norvegicus, Bos taurus, Ovis aries, Diceros bicornis [Sugden 1987b, Morton 1990]

Natural substrates and products:
- caffeic acid O-methyltransferase (COMT), EC 2.1.1.68, methylates N-acetylserotonin into melatonin, it has N-acetylserotonin O-methyltransferase (ASMT) activity. COMT is a multifunctional enzyme methylating a diverse array of substrates, including phenylpropanoids, flavonoids, and arylalkylamines; Arabidopsis thaliana, Arabidopsis thaliana Col-0 [Byeon 2014b]
- caffeic acid O-methyltransferase (COMT), EC 2.1.1.68, methylates N-acetylserotonin into melatonin, it has N-acetylserotonin O-methyltransferase (ASMT) activity. The ASMT activity (Vmax/Km) of OsCOMT is 609fold higher than that of rice ASMT1; Oryza sativa [Byeon 2015a]
- in pineal glands isolated in the morning 4 h magnetic field exposure changes melatonin release by affecting the signal transduction pathway leading from the norepinephrine receptor to N-acetyltransferase and hydroxyindole-O-methyltransferase and not via a direct effect at the enzyme levels; Rattus norvegicus, Rattus norvegicus Wistar [Lewy 2003]
- the AtASMT protein catalyzes the conversion of N-acetylserotonin to melatonin and serotonin to 5-methoxytryptamine, respectively. The enzyme exhibits no caffeic acid O-methyltransferase activity, suggesting that its function is highly specific to melatonin synthesis; Arabidopsis thaliana, Arabidopsis thaliana Col-0 [Byeon 2015b]
- the enzyme also catalyzes the conversion of 5-hydroxyindoleacetate to 5-methoxyindoleacetate; Homo sapiens [Azam 2013]
- N-acetylserotonin + S-adenosyl-L-methionine -> S-adenosyl-L-homocysteine + N-acetyl-5-methoxytryptamine; Homo sapiens [Pozo 2004]
- N-acetylserotonin + S-adenosyl-L-methionine -> S-adenosyl-L-homocysteine + N-acetyl-5-methoxytryptamine (formation of the hormone melatonin); Bos taurus, Felis catus, Macaca mulatta, Gallus gallus, Rattus norvegicus, Ovis aries [Axelrod 1961, Sugden 1987b]
- S-adenosyl-L-methionine + N-acetylserotonin -> S-adenosyl-L-homocysteine + melatonin; Oryza sativa, Homo sapiens, Arabidopsis thaliana, Arabidopsis thaliana Col-0, Oryza sativa Japonica Group [Byeon 2015a, Azam 2013, Park 2013, Byeon 2014a, Byeon 2014b, Byeon 2015b, Wang 2015, Zhao 2021]
- S-adenosyl-L-methionine + N-acetylserotonin -> S-adenosyl-L-homocysteine + melatonin (the enzyme is involved in melatonin biosynthesis in egg yolk, overview); Coturnix japonica [Olszanska 2007]
- S-adenosyl-L-methionine + serotonin -> S-adenosyl-L-homocysteine + 5-methoxytryptamine (enzyme AtASMT also O-methylates serotonin to produce 5-methoxytryptamine); Arabidopsis thaliana, Arabidopsis thaliana Col-0 [Byeon 2015b]

Substrates and products:
- absolute requirement for S-adenosylmethionine; Bos taurus, Felis catus, Macaca mulatta [Axelrod 1961]
- bovine enzyme has high specificity towards N-acetylserotonin, chicken enzyme methylates N-acetylserotonin and to some extent serotonin and bufotenine; Gallus gallus, Bos taurus [Nakane 1983]
- caffeic acid is no substrate; Arabidopsis thaliana, Arabidopsis thaliana Col-0 [Byeon 2015b]
- 4-hydroxy-N-acetyltryptamine + S-adenosyl-L-methionine -> S-adenosyl-L-homocysteine + N-acetyl-4-methoxytryptamine (8% of the activity with N-acetylserotonin); Bos taurus [Axelrod 1961]
- 5-hydroxyindoleacetic acid + S-adenosyl-L-methionine -> S-adenosyl-L-homocysteine + 5-methoxyindoleacetic acid (12% of the activity with N-acetylserotonin); Bos taurus [Axelrod 1961]
- activity is controlled by the endogenous clock; products: (not stated); Rattus norvegicus [Ribelayga 1999]
- bufotenine + S-adenosyl-L-methionine -> S-adenosyl-L-homocysteine + N,N-dimethyl-5-hydroxytryptamine; Gallus gallus, Bos taurus [Nakane 1983]
- bufotenine + S-adenosyl-L-methionine -> S-adenosyl-L-homocysteine + N,N-dimethyl-5-hydroxytryptamine (14% of the activity with N-acetylserotonin); Bos taurus [Axelrod 1961]
- N-acetylserotonin + S-adenosyl-L-methionine -> S-adenosyl-L-homocysteine + N-acetyl-5-methoxytryptamine; Rattus norvegicus, Homo sapiens [Sanchez-Hidalgo 2009, Zmijewski 2009]
- N-methylserotonin + S-adenosyl-L-methionine -> S-adenosyl-L-homocysteine + N-methyl-5-methoxytryptamine (9% of the activity with N-acetylserotonin); Bos taurus [Axelrod 1961]
- S-adenosyl-L-methionine + N-acetylserotonin -> S-adenosyl-L-homocysteine + melatonin; Coturnix japonica, Oryza sativa Japonica Group, Mus musculus [Olszanska 2007, Byeon 2016a, BRENDA reference 756897, Lee 2018]
- S-adenosyl-L-methionine + N-acetylserotonin -> S-adenosyl-L-homocysteine + N-acetyl-5-methoxytryptamine; Bos taurus, Felis catus, Macaca mulatta, Gallus gallus, Rattus norvegicus, Frog, Ovis aries, Diceros bicornis, Oncorhynchus tshawytscha, Ovibos moschatus, Homo sapiens [Axelrod 1961, Suzuki 1978, Kuwano 1984, Sugden 1987a, Sugden 1987b, Morton 1990, Morton 1987, Sugden 1986, Nakane 1983, Birks 1981, Kuwano 1978, Nir 1976, Karahasanoglu 1972, Tedesco 1994, Bernard 1995, Itoh 1997]
- serotonin + S-adenosyl-L-methionine -> S-adenosyl-L-homocysteine + 5-methoxytryptamine; Gallus gallus, Bos taurus [Nakane 1983]
- serotonin + S-adenosyl-L-methionine -> S-adenosyl-L-homocysteine + 5-methoxytryptamine (7% of the activity with N-acetylserotonin); Bos taurus [Axelrod 1961]

Cofactors:
- S-adenosyl-L-methionine; Oryza sativa, Homo sapiens, Arabidopsis thaliana, Oryza sativa Japonica Group [Byeon 2015a, Azam 2013, Park 2013, Byeon 2014a, Byeon 2014b, Byeon 2015b, Wang 2015, Zhao 2021]

Metals and ions:
- ASMT-specific activity is not altered by the addition of EDTA or the divalent cation Mg2+, suggesting that Oryza sativa ASMT is a cation-independent O-methyltransferase; Oryza sativa [Park 2013]

Activators (+):
- retinoic acid stereoisomers induce an increase in activity and mRNA level; Homo sapiens [Bernard 1996]
- bicarbonate activation; Bos taurus [Karahasanoglu 1972]
- citric acid cycle intermediates are good activators; Bos taurus [Karahasanoglu 1972]
- N-acetylserotonin (inhibition); Diceros bicornis [Morton 1990]
- N-acetylserotonin activation; Bos taurus [Karahasanoglu 1972]
- oxaloacetate activation; Bos taurus [Karahasanoglu 1972]
- S-adenosyl-L-methionine (inhibition); Diceros bicornis [Morton 1990]
- S-adenosyl-L-methionine activation; Bos taurus [Karahasanoglu 1972]
- tryptamine (activates by 25%); Oryza sativa [Park 2013]

Inhibitors (-):
- all of the flavonoids tested greatly inhibit the ASMT activity of COMT, and thus the melatonin biosynthetic activity, with the exception of catechin; Oryza sativa Japonica Group [Lee 2018]
- no inhibition by caffeic acid; Arabidopsis thaliana [Byeon 2015b]
- not inhibitory: (2S,2'R,3'R)-2-(2',3'-dicarboxycyclopropyl)glycine; Rattus norvegicus [Ishio 1999]
- not inhibitory: dexamethasone; Oncorhynchus mykiss [Benyassi 2001]
- various amine compounds, including tyramine, tryptamine, N-acetyltryptamine, and 5-methoxytryptamine show no or poor inhibition of the enzyme. The enzyme does not show substrate inhibition at high N-acetylserotonin concentrations; Oryza sativa [Park 2013]
- Arginine vasotocin; Rattus norvegicus [Sugden 1987a]
- Ca2+; Bos taurus [Morton 1987]
- caffeic acid (in vitro N-acetylserotonin methyltransferase activity is significantly and competitively inhibited by caffeic acid, a substrate of the caffeic acid O-methyltransferase, 73% inhibition at 0.01 mM, 93% at 0.1 mM); Oryza sativa [Byeon 2015a]
- Cu2+; Bos taurus [Morton 1987]
- cysteamine (rat enzyme inhibited to 50% at 0.128 mM, bovine and ovine enzyme not); Rattus norvegicus [Sugden 1987a]
- cysteic acid; Bos taurus [Karahasanoglu 1972]
- fisetin (0.1 mM, strong inhibition of N-acetylserotonin methyltransferase activity); Oryza sativa Japonica Group [Lee 2018]
- glutathione; Bos taurus [Karahasanoglu 1972]
- Homocysteic acid; Bos taurus [Karahasanoglu 1972]
- kaempferol (0.1 mM, strong inhibition of N-acetylserotonin methyltransferase activity); Oryza sativa Japonica Group [Lee 2018]
- L-glutamate (inhibition is reversible, dose-dependent, no inhibition of mRNA expression); Rattus norvegicus [Ishio 1999]
- luteolin (0.1 mM, strong inhibition of N-acetylserotonin methyltransferase activity); Oryza sativa Japonica Group [Lee 2018]
- Mg2+; Bos taurus [Morton 1987]
- morin (0.1 mM, strong inhibition of N-acetylserotonin methyltransferase activity); Oryza sativa Japonica Group [Lee 2018]
- myricetin (0.1 mM, strong inhibition of N-acetylserotonin methyltransferase activity); Oryza sativa Japonica Group [Lee 2018]
- N-acetylserotonin; Diceros bicornis, Ovibos moschatus, Homo sapiens [Morton 1990, Tedesco 1994, Bernard 1995]
- N-acetylserotonin activation; Bos taurus [Karahasanoglu 1972]
- Oxytocin; Rattus norvegicus [Sugden 1987a]
- p-chloromercuribenzoate; Bos taurus [Axelrod 1961]
- pyridoxal 5'-phosphate; Rattus norvegicus [Nir 1976]
- quercetin (0.1 mM, strong inhibition of N-acetylserotonin methyltransferase activity); Oryza sativa Japonica Group [Lee 2018]
- quercetin (in vitro N-acetylserotonin methyltransferase activity is significantly and competitively inhibited by quercetin, a substrate of the caffeic acid O-methyltransferase, in vivo production of melatonin is significantly inhibited by quercetin in 4-week-old detached rice leaves, 97% inhibition at 0.01 mM, complete inhibition at over 0.05 mM); Oryza sativa [Byeon 2015a]
- S-adenosyl-L-homocysteine; Bos taurus, Diceros bicornis, Ovibos moschatus [Kuwano 1984, Morton 1990, Karahasanoglu 1972, Tedesco 1994]
- S-adenosyl-L-methionine; Diceros bicornis [Morton 1990]
- S-adenosyl-L-methionine activation; Bos taurus [Karahasanoglu 1972]
- Selenocysteamine (50% inhibition at 0.013 mM); Rattus norvegicus [Sugden 1987a]
- tryptophan (about 30% inhibition); Oryza sativa [Park 2013]
- Vasopressin; Rattus norvegicus [Sugden 1987a]

Ki:
- 0.0059 mM for pyridoxal 5'-phosphate (S-adenosylmethionine); Rattus norvegicus [Nir 1976]
- 0.042 mM for N-acetylserotonin; Ovibos moschatus [Tedesco 1994]

KM:
- Michaelis-Menten kinetics; Oryza sativa [Byeon 2015a]
- 0.005 mM for N-acetylserotonin; Oncorhynchus tshawytscha [Birks 1981]
- 0.005 mM for S-adenosyl-L-methionine; Rattus norvegicus [Nir 1976]
- 0.00856 mM for S-adenosyl-L-methionine; Bos taurus [Kuwano 1978]
- 0.0093 mM for S-adenosyl-L-methionine (enzyme from pineal gland, pH 7.9, 30°C); Mus musculus [BRENDA reference 756897]
- 0.0098 mM for S-adenosyl-L-methionine (enzyme from retina, pH 7.9, 30°C); Mus musculus [BRENDA reference 756897]
- 0.015 mM for N-acetylserotonin; Ovibos moschatus [Tedesco 1994]
- 0.0291 mM for N-acetylserotonin; Bos taurus [Kuwano 1978]
- 0.04 mM for N-acetylserotonin; Rattus norvegicus [Itoh 1997]
- 0.04 mM for S-adenosyl-L-methionine; Rattus norvegicus [Itoh 1997]
- 0.046 mM for S-adenosyl-L-methionine; Bos taurus [Axelrod 1961]
- 0.054 mM for N-acetylserotonin; Bos taurus [Axelrod 1961]
- 0.1 mM for N-acetylserotonin; Rattus norvegicus [Nir 1976]
- 0.11 mM for S-adenosyl-L-methionine; Oncorhynchus tshawytscha [Birks 1981]
- 0.233 mM for N-acetylserotonin (pH 7.8, 30°C); Arabidopsis thaliana [Byeon 2014b]
- 0.243 mM for N-acetylserotonin (pH 7.8, 30°C); Oryza sativa [Byeon 2015a]
- 0.456 mM for N-acetylserotonin (pH 7.8, 37°C); Arabidopsis thaliana [Byeon 2015b]
- 0.864 mM for N-acetylserotonin (recombinant enzyme, pH not specified in the publication, 30°C); Oryza sativa [Park 2013]
- 1.036 mM for serotonin (pH 8.8, 37°C); Arabidopsis thaliana [Byeon 2015b]

Specific activity:
- enzyme assay; Bos taurus, Felis catus, Macaca mulatta [Axelrod 1961]
- 0.0000007 µmol/min/mg (purified recombinant enzyme, pH 7.8, 37°C); Arabidopsis thaliana [Byeon 2015b]
- 0.000007 µmol/min/mg (purified GST-tagged recombinant enzyme, pH not specified in the publication, 30°C); Oryza sativa [Park 2013]
- 0.000013 µmol/min/mg (purified nontagged recombinant enzyme, pH not specified in the publication, 30°C); Oryza sativa [Park 2013]
- 0.00003 µmol/min/mg (purified nontagged recombinant enzyme, pH not specified in the publication, 30°C, at 10 mM substrate N-acetylserotonin concentration); Oryza sativa [Park 2013]

Function:
- roles of several residues around the active sites and methyl-transfer mechanism of human N-acetylserotonin methyltransferase, density function theory method, overview. residues H255, D256, E311, and R252 play an important role in reducing the barrier height and inducing methyl transfer. Some residues around the SAM in the centre of active site are essential factors to influence the mechanism and barrier height; Homo sapiens [Wang 2015]
- structural homology molecular modeling and model evaluation, molecular dynamics simulation, overview. Active site determination and modeling of ligand binding by the enzyme; Homo sapiens [Azam 2013]
- the daily melatonin levels in field-grown rice plants are unaffected as the positive effect of the relatively high temperature during the day is counteracted by the negative effect of the high light. The opposite effect occurs during the night, in which the positive effect of darkness on melatonin synthesis is counteracted by the negative effect of a low temperature; Oryza sativa [Byeon 2014a]
- evolution (caffeic acid O-methyltransferase likely evolved from N-acetylserotonin methyltransferase by gene duplication and subsequent divergence. Caffeic acid O-methyltransferase gained a significantly higher N-acetylserotonin methyltransferase activity to produce greater amounts of melatonin for immobile plants to acclimate to the land environments. The caffeic acid O-methyltransferase genes possess more conserved substrate-binding sites at the amino acid level and more open protein conformation compared to N-acetylserotonin methyltransferase genes); Arabidopsis thaliana [Zhao 2021]
- evolution (the enzyme belongs to S-adenosyl-L-methionine dependent animal natural product O-methyltransferase); Homo sapiens [Wang 2015]
- malfunction (lack of melatonin is a risk signal and will result in diabetes, psychiatric disorders, and other diverse medical conditions); Homo sapiens [Wang 2015]
- malfunction (melatonin production is significantly reduced or increased when the rice plants overexpressed or suppressed the endogenous rice caffeic acid O-methyltransferase); Oryza sativa [Byeon 2015a]
- malfunction (transgenic rice plants overexpressing rice caffeic acid O-methyltransferase/N-acetylserotonin O-methyltransferase show an increase in melatonin levels whereas transgenic rice plants suppressing the rice caffeic acid O-methyltransferase/N-acetylserotonin O-methyltransferase have a significant decrease on melatonin levels); Oryza sativa [Byeon 2015a]
- metabolism (ASMT is a key enzyme to catalyse the terminal step of melatonin (N-acetyl-5-methoxytryptamine)); Homo sapiens [Wang 2015]
- metabolism (HIOMT is a key enzyms involved in melatonin synthesis); Rattus norvegicus [Sanchez-Hidalgo 2009]
- metabolism (all three isozymes are involved in the biosynthesis of melatonin. the enzyme is involved in a general tryptophan metabolism pathway where it catalyzes the final reaction in the production of melatonin, converting normelatonin to melatonin (a neurohormone). The conversion of 5-hydroxyindoleacetate to 5-methoxyindoleacetate in the same pathway is also catalyzed by this enzyme. In general tryptophan metabolism pathway, tryptophan functions as a biochemical precursor for serotonin); Homo sapiens [Azam 2013]
- metabolism (in vivo role played by the COMT for biosynthesizing melatonin); Arabidopsis thaliana [Byeon 2014b]
- metabolism (last enzyme of the melatonin-synthesis pathway); Gallus gallus [Bernard 2008]
- metabolism (the enzyme catalyzes the conversion of N-acetylserotonin to melatonin as the last step in melatonin biosynthesis. The enzyme exhibits no caffeic acid O-methyltransferase activity, suggesting that its function is highly specific to melatonin synthesis); Arabidopsis thaliana [Byeon 2015b]
- metabolism (the final two enzymes in the melatonin synthesis pathway in plants are serotonin N-acetyltransferase (SNAT) and N-acetylserotonin methyltransferase (ASMT), which have thermophilic characteristics); Oryza sativa [Byeon 2014a]
- physiological function (ASMT is a key enzyme to catalyse the terminal step of melatonin (N-acetyl-5-methoxytryptamine). Melatonin is related with various physiological functions, such as sleep induction, circadian rhythm regulation together with oxidative stress and immune response); Homo sapiens [Wang 2015]
- physiological function (COMT is involved in melatonin biosynthesis and significantly delays leaf senescence at the grain filling stage by inhibiting degradation of chlorophyll and chloroplast. Number and size of vascular bundles in the culms and leaves are significantly increased in COMT-overexpressing plants. COMT is a positive regulator of grain yield, and overexpression of COMT increases grain yield per plant even in a high-yield variety background); Oryza sativa Japonica Group [Huangfu 2022]
- physiological function (HIOMT is required for full transcriptional activation in chicken embryonic retinal cells); Gallus gallus [Bernard 2008]
- physiological function (direct role of caffeic acid O-methyltransferase/N-acetylserotonin O-methyltransferase in melatonin biosynthesis in plants); Oryza sativa [Byeon 2015a]
- physiological function (melatonin-deficient rice, in which expression of endogenous ASMT is suppressed, exhibits accelerated senescence in detached flag leaves, as well as significantly reduced yield); Oryza sativa [Byeon 2016b]
- physiological function (rice leaves treated with flavonoids and then cadmium display lower melatonin levels than the flavonoid-untreated control); Oryza sativa Japonica Group [Lee 2018]
- physiological function (the absence of pineal melatonin in pinealectomized animals phase shifts the daily peak of Asmt mRNA expression to daytime); Rattus norvegicus [Coelho 2019]

Expression:
- significant daily rhythms of mRNA in pineal gland, liver and hindgut; Carassius auratus [Velarde 2010]
- down-regulated (In retinal cells the mutation of the YY1-binding site decreases the HIOMT promoter activity by 70%); Gallus gallus [Bernard 2008]
- down-regulated (there is an age-related decline in rat extrapineal melatonin synthesis with a consequent HIOMT functionality decrease in spleen, liver and heart during physiological aging, in the thymus HIOMT expression reveals no significant alterations with age); Rattus norvegicus [Sanchez-Hidalgo 2009]
- up-regulated (AtASMT transcripts are induced by cadmium treatment in Arabidopsis thaliana followed by increased melatonin synthesis); Arabidopsis thaliana [Byeon 2015b]
- up-regulated (enzyme-associated melatonin levels increase as temperature increases when rice seedlings are exposed to various temperatures for 1 hr, but temperature-dependent increase in melatonin synthesis is only closely associated with an increase in both SNAT and ASMT activities, but not with transcript levels of melatonin biosynthetic genes. The relative melatonin levels are higher in the dark, exposure of rice seedlings to 1 hr darkness at 55°C results in a melatonin yield of 4.9 ng/g fresh weight, compared with 2.95 ng/g fresh weight under light conditions); Oryza sativa [Byeon 2014a]
- up-regulated (the expression level in submandibular gland is higher in the dark period compared with the light period); Rattus norvegicus [Shimozuma 2011]
- up-regulated (the mRNA expression for HIOMT is only slightly increased at day 0 upon ulcer induction when compared with that in the intact mucosa, but at day 8 after ulcer formation, this expression of HIOMT is significantly enhanced, particularly at the ulcer areas in rats treated with melatonin or L-tryptophan); Rattus norvegicus [Konturek 2008]
- up-regulated (the rat Crx transcription factor is able to activate the HIOMT promoter in transfected HEK-293 cells); Gallus gallus [Bernard 2008]

References:
[Axelrod 1961] Axelrod, J.; Weissbach, H. Purification and properties of hydroxyindole-O-methyl transferase (1961), J. Biol. Chem., 236, 211-213.
[Suzuki 1978] Suzuki, O.; Yagi, K. A nonisotopic assay for acetylserotonin methyltransferase (1978), Anal. Biochem., 88, 580-586.
[Kuwano 1984] Kuwano, R.; Takahashi, Y. Binding of S-adenosylhomocysteine to hydroxyindole O-methyltransferase (1984), Biochim. Biophys. Acta, 787, 1-7.
[Sugden 1987a] Sugden, D.; Klein, D.C. Inactivation of rat pineal hydroxyindole-O-methyltransferase by disulfide-containing compounds (1987), J. Biol. Chem., 262, 6489-6493.
[Sugden 1987b] Sugden, D.; Cena, V.; Klein, D.C. Hydroxyindole O-methyltransferase (1987), Methods Enzymol., 142, 590-596.
[Morton 1990] Morton, D.J.; Kock, N. Some properties of pineal gland hydroxyindole-O-methyltransferase from black rhinoceros (Diceros bicornis) (1990), J. Pineal Res., 8, 35-40.
[Morton 1987] Morton, D.J. Mechanism of inhibition of bovine pineal gland hydroxyindole-O-methyltransferase (EC 2.1.1.4) by divalent cations (1987), J. Pineal Res., 4, 295-303.
[Sugden 1986] Sugden, D.; Voisin, P.; Klein, D.C. Purification of rat pineal hydroxyindole-O-methyltransferase using S-adenosyl-L-homocysteine agarose chromatography (1986), J. Pineal Res., 3, 389-395.
[Nakane 1983] Nakane, M.; Yokoyama, E.; Deguchi, T. Species heterogeneity of pineal hydroxyindole-O-methyltransferase (1983), J. Neurochem., 40, 790-796.
[Birks 1981] Birks, E.K.; Ewing, R.D. Characterization of hydroxyindole-O-methyltransferase (HIOMT) from the pineal gland of chinook salmon (Oncorhynchus tshawytscha) (1981), Gen. Comp. Endocrinol., 43, 269-276.
[Kuwano 1978] Kuwano, R.; Yoshida, Y.; Takahshim, Y. Purification of bovine pineal hydroxyindole O-methyltransferase by immunoadsorption chromatography (1978), J. Neurochem., 31, 815-824.
[Nir 1976] Nir, I.; Hirschmann, N.; Sulman, F.G. Inhibition of pineal hydroxyindole-O-methyl transferase by pyridoxal-5-phosphate (1976), Biochem. Pharmacol., 25, 581-583.
[Karahasanoglu 1972] Karahasanoglu, A.M.; Ozand, P.T. The purification and properties of bovine pineal S-adenosylmethionine: N-acetylserotonin O-methyl transferase (1972), J. Neurochem., 19, 411-430.
[Tedesco 1994] Tedesco, S.C.; Moron, D.J.; Reiter, R.J. Hydroxyindole-O-methyltransferase activity in the pineal gland of the muskox (Ovibos moschatus) (1994), J. Pineal Res., 16, 121-126.
[Benyassi 2001] Benyassi, A.; Schwartz, C.; Ducouret, B.; Falcon, J. Glucocorticoid receptors and serotonin N-acetyltransferase activity in the fish pineal organ (2001), NeuroReport, 12, 889-892.
[Ribelayga 1999] Ribelayga, C.; Gauer, F.; Calgari, C.; Pevet, P.; Simonneaux, V. Photoneural regulation of rat pineal hydroxyindole-O-methyltransferase (HIOMT) messenger ribonucleic acid expression: an analysis of its complex relationship with HIOMT activity (1999), Endocrinology, 140, 1375-1384.
[Bernard 1995] Bernard, M.; Donohue, S.J.; Klein, D.C. Human hydroxyindole-O-methyltransferase in pineal gland, retina and Y79 retinoblastoma cells (1995), Brain Res., 696, 37-48.
[Itoh 1997] Itoh, M.T.; Ishizuka, B.; Kudo, Y.; Fusama, S.; Amemiya, A.; Sumi, Y. Detection of melatonin and serotonin N-acetyltransferase and hydroxyindole-O-methyltransferase activities in rat ovary (1997), Mol. Cell. Endocrinol., 136, 7-13.
[Bernard 1996] Bernard, M.; Klein, D.C. Retinoic acid increases hydroxyindole-O-methyltransferase activity and mRNA in human Y-79 retinoblastoma cells (1996), J. Neurochem., 67, 1032-1038.
[Ishio 1999] Ishio, S.; Yamada, H.; Craft, C.M.; Moriyama, Y. Hydroxyindole-O-methyltransferase is another target for L-glutamate-evoked inhibition of melatonin synthesis in rat pinealocytes (1999), Brain Res., 850, 73-78.
[Lewy 2003] Lewy, H.; Massot, O.; Touitou, Y. Magnetic field (50 Hz) increases N-acetyltransferase, hydroxy-indole-O-methyltransferase activity and melatonin release through an indirect pathway (2003), Int. J. Radiat. Biol., 79, 431-435.
[Pozo 2004] Pozo, D.; Garcia-Maurino, S.; Guerrero, J.M.; Calvo, J.R. mRNA expression of nuclear receptor RZR/RORalpha, melatonin membrane receptor MT, and hydroxindole-O-methyltransferase in different populations of human immune cells (2004), J. Pineal Res., 37, 48-54.
[Olszanska 2007] Olszanska, B.; Majewski, P.; Lewczuk, B.; Stepinska, U. Melatonin and its synthesizing enzymes (arylalkylamine N-acetyltransferase-like and hydroxyindole-O-methyltransferase) in avian eggs and early embryos (2007), J. Pineal Res., 43, 310-318.
[Sanchez-Hidalgo 2009] Sanchez-Hidalgo, M.; de la Lastra, C.A.; Carrascosa-Salmoral, M.P.; Naranjo, M.C.; Gomez-Corvera, A.; Caballero, B.; Guerrero, J.M. Age-related changes in melatonin synthesis in rat extrapineal tissues (2009), Exp. Gerontol., 44, 328-334.
[Bernard 2008] Bernard, M.; Voisin, P. Photoreceptor-specific expression, light-dependent localization, and transcriptional targets of the zinc-finger protein Yin Yang 1 in the chicken retina (2008), J. Neurochem., 105, 595-604.
[Konturek 2008] Konturek, P.C.; Konturek, S.J.; Burnat, G.; Brzozowski, T.; Brzozowska, I.; Reiter, R.J. Dynamic physiological and molecular changes in gastric ulcer healing achieved by melatonin and its precursor L-tryptophan in rats (2008), J. Pineal Res., 45, 180-190.
[Zmijewski 2009] Zmijewski, M.A.; Sweatman, T.W.; Slominski, A.T. The melatonin-producing system is fully functional in retinal pigment epithelium (ARPE-19) (2009), Mol. Cell. Endocrinol., 307, 211-216.
[Velarde 2010] Velarde, E.; Cerda-Reverter, J.M.; Alonso-Gomez, A.L.; Sanchez, E.; Isorna, E.; Delgado, M.J. Melatonin-synthesizing enzymes in pineal, retina, liver, and gut of the goldfish (Carassius): mRNA expression pattern and regulation of daily rhythms by lighting conditions (2010), Chronobiol. Int., 27, 1178-1201.
[Shimozuma 2011] Shimozuma, M.; Tokuyama, R.; Tatehara, S.; Umeki, H.; Ide, S.; Mishima, K.; Saito, I.; Satomura, K. Expression and cellular localizaion of melatonin-synthesizing enzymes in rat and human salivary glands (2011), Histochem. Cell Biol., 135, 389-396.
[Fukuda 2010] Fukuda, T.; Akiyama, N.; Ikegami, M.; Takahashi, H.; Sasaki, A.; Oka, H.; Komori, T.; Tanaka, Y.; Nakazato, Y.; Akimoto, J.; Tanaka, M.; Okada, Y.; Saito, S. Expression of hydroxyindole-O-methyltransferase enzyme in the human central nervous system and in pineal parenchymal cell tumors (2010), J. Neuropathol. Exp. Neurol., 69, 498-510.
[Byeon 2015a] Byeon, Y.; Choi, G.H.; Lee, H.Y.; Back, K. Melatonin biosynthesis requires N-acetylserotonin methyltransferase activity of caffeic acid O-methyltransferase in rice (2015), J. Exp. Bot., 66, 6917-6925.
[Azam 2013] Azam, S.; Saroosh, A.; Zaman, N.; Raza, S. Role of N-acetylserotonin O-methyltransferase in bipolar disorders and its dynamics (2013), J. Mol. Liq., 182, 25-31.
[Park 2013] Park, S.; Byeon, Y.; Kim, Y.S.; Back, K. Kinetic analysis of purified recombinant rice N-acetylserotonin methyltransferase and peak melatonin production in etiolated rice shoots (2013), J. Pineal Res., 54, 139-144.
[Byeon 2014a] Byeon, Y.; Back, K. Melatonin synthesis in rice seedlings in vivo is enhanced at high temperatures and under dark conditions due to increased serotonin N-acetyltransferase and N-acetylserotonin methyltransferase activities (2014), J. Pineal Res., 56, 189-195.
[Byeon 2014b] Byeon, Y.; Lee, H.Y.; Lee, K.; Back, K. Caffeic acid O-methyltransferase is involved in the synthesis of melatonin by methylating N-acetylserotonin in Arabidopsis (2014), J. Pineal Res., 57, 219-227.
[Byeon 2015b] Byeon, Y.; Lee, H.J.; Lee, H.Y.; Back, K. Cloning and functional characterization of the Arabidopsis N-acetylserotonin O-methyltransferase responsible for melatonin synthesis (2015), J. Pineal Res., 60, 65-73.
[Wang 2015] Wang, L.; Zhang, T.; Li, J.; He, C.; He, H.; Zhang, J. Catalytic mechanism of human N-acetylserotonin methyltransferase: a theoretical investigation (2015), Mol. Phys., 113, 3438-3449.
[Byeon 2016a] Byeon, Y.; Back, K. Melatonin production in Escherichia coli by dual expression of serotonin N-acetyltransferase and caffeic acid O-methyltransferase (2016), Appl. Microbiol. Biotechnol., 100, 6683-6691 .
[BRENDA reference 756897] BRENDA reference 756897 
[Byeon 2016b] Byeon, Y.; Back, K. Low melatonin production by suppression of either serotonin N-acetyltransferase or N-acetylserotonin methyltransferase in rice causes seedling growth retardation with yield penalty, abiotic stress susceptibility, and enhanced coleoptile growth under anoxi (2016), J. Pineal Res., 60, 348-359 .
[Lee 2018] Lee, K.; Hwang, O.J.; Reiter, R.J.; Back, K. Flavonoids inhibit both rice and sheep serotonin N-acetyltransferases and reduce melatonin levels in plants (2018), J. Pineal Res., 65, e12512 .
[Coelho 2019] Coelho, L.A.; Andrade-Silva, J.; Motta-Teixeira, L.C.; Amaral, F.G.; Reiter, R.J.; Cipolla-Neto, J. The absence of pineal melatonin abolishes the daily rhythm of Tph1 (tryptophan hydroxylase 1), Asmt (acetylserotonin O-methyltransferase), and Aanat (aralkylamine N-acetyltransferase) mRNA expressions in rat testes (2019), Mol. Neurobiol., 56, 7800-7809 .
[Zhao 2021] Zhao, D.; Yao, Z.; Zhang, J.; Zhang, R.; Mou, Z.; Zhang, X.; Li, Z.; Feng, X.; Chen, S.; Reiter, R.J. Melatonin synthesis genes N-acetylserotonin methyltransferases evolved into caffeic acid O-methyltransferases and both assisted in plant terrestrialization (2021), J. Pineal Res., 71, e12737.
[Huangfu 2022] Huangfu, L.; Chen, R.; Lu, Y.; Zhang, E.; Miao, J.; Zuo, Z.; Zhao, Y.; Zhu, M.; Zhang, Z.; Li, P.; Xu, Y.; Yao, Y.; Liang, G.; Xu, C.; Zhou, Y.; Yang, Z. OsCOMT, encoding a caffeic acid O-methyltransferase in melatonin biosynthesis, increases rice grain yield through dual regulation of leaf senescence and vascular development (2022), Plant Biotechnol. J., 20, 1122-1139.